Organism: Mus musculus

Ligands in cell-cell communication lists:
- A0A0R4J001: listed by OmniPath ligrecextra; inhibition
- B1ASC1: listed by OmniPath ligrecextra; stimulation
- Cer1 (Cerberus): listed by OmniPath ligrecextra; inhibition
- Dkk1 (Dickkopf-related protein 1): listed by OmniPath ligrecextra; inhibition; PMID 11448771, 17804805, 22807036
- Dkk2 (Dickkopf-related protein 2): listed by OmniPath ligrecextra; inhibition
- Dkk4 (Dickkopf-related protein 4): listed by OmniPath ligrecextra; inhibition
- Draxin (Draxin): listed by OmniPath ligrecextra; inhibition
- Frzb (Secreted frizzled-related protein 3): listed by OmniPath ligrecextra; inhibition
- Igfbp4 (Insulin-like growth factor-binding protein 4): listed by OmniPath ligrecextra; inhibition
- Notum (Palmitoleoyl-protein carboxylesterase NOTUM): listed by OmniPath ligrecextra; inhibition
- Porcn (Protein-serine O-palmitoleoyltransferase porcupine): listed by OmniPath ligrecextra; stimulation
- Rspo2 (R-spondin-2): listed by OmniPath ligrecextra; stimulation
- Rspo3 (R-spondin-3): listed by OmniPath ligrecextra; stimulation
- Rspo4 (R-spondin-4): listed by OmniPath ligrecextra; stimulation
- Serpinf1 (Pigment epithelium-derived factor): listed by OmniPath ligrecextra; inhibition
- Sfrp1 (Secreted frizzled-related protein 1): listed by OmniPath ligrecextra; inhibition
- Sfrp2 (Secreted frizzled-related protein 2): listed by OmniPath ligrecextra; inhibition
- Sfrp4 (Secreted frizzled-related sequence protein 4): listed by OmniPath ligrecextra; inhibition
- Sost (Sclerostin): listed by OmniPath ligrecextra; inhibition
- Sostdc1 (Sclerostin domain-containing protein 1): listed by OmniPath ligrecextra; inhibition
- Wif1 (Wnt inhibitory factor 1): listed by OmniPath ligrecextra; inhibition

Receptor: Wnt3
Protein name: Proto-oncogene Wnt-3